CTNNA1 (Homo sapiens): relations recorded in PhosphoSitePlus

CTNNA1 has its phosphorylation controlled by CSNK2A1 [PMID 15302935, 16674116, 16807684, 18220336, 18318008, 18452278 and 55 more].